RHEA:58052: (aminoalkyl)phosphonate N-acetyltransferase

Enzyme classification: EC 2.3.1.280, (aminoalkyl)phosphonate N-acetyltransferase
Equation: (2-aminoethyl)phosphonate + acetyl-CoA = (2-acetamidoethyl)phosphonate + CoA + H(+)
Left side:
- (2-aminoethyl)phosphonate [(2-aminoethyl)phosphonic acid zwitterion]: CHEBI:57418; formula C2H8NO3P, charge 0; SMILES [NH3+]CCP(=O)([O-])O
- acetyl-CoA [acetyl-CoA(4−)]: CHEBI:57288; formula C23H34N7O17P3S, charge -4; SMILES CC(=O)SCCNC(=O)CCNC(=O)[C@H](O)C(C)(C)COP(=O)([O-])OP(=O)([O-])OC[C@H]1O[C@@H](n2cnc3c(N)ncnc32)[C@H](O)[C@@H]1OP(=O)([O-])[O-]
Right side:
- (2-acetamidoethyl)phosphonate: CHEBI:142479; formula C4H9NO4P, charge -1; SMILES CC(=O)NCCP(=O)([O-])O
- CoA [coenzyme A(4−)]: CHEBI:57287; formula C21H32N7O16P3S, charge -4; SMILES CC(C)(COP(=O)([O-])OP(=O)([O-])OC[C@H]1O[C@@H](n2cnc3c(N)ncnc32)[C@H](O)[C@@H]1OP(=O)([O-])[O-])[C@@H](O)C(=O)NCCC(=O)NCCS
- H(+) [hydron]: CHEBI:15378; formula H, charge 1; SMILES [H+]
Reaction SMILES (left to right): [NH3+]CCP(=O)([O-])O.CC(=O)SCCNC(=O)CCNC(=O)[C@H](O)C(C)(C)COP(=O)([O-])OP(=O)([O-])OC[C@H]1O[C@@H](N2C=NC3=C2N=CN=C3N)[C@H](O)[C@@H]1OP(=O)([O-])[O-]>>CC(=O)NCCP(=O)([O-])O.CC(C)(COP(=O)([O-])OP(=O)([O-])OC[C@H]1O[C@@H](N2C=NC3=C2N=CN=C3N)[C@H](O)[C@@H]1OP(=O)([O-])[O-])[C@@H](O)C(=O)NCCC(=O)NCCS.[H+]
Status: approved, chemically balanced.
Cross-references: MetaCyc RXN-17962

Literature: PMID:16503658, PMID:23056305
